Pathway figure: Oncogenic KRAS regulates amino acid homeostasis and asparagine biosynthesis via ATF4 and alters sensitivity to L-asparaginase
Paper: Oncogenic KRAS regulates amino acid homeostasis and asparagine biosynthesis via ATF4 and alters sensitivity to L-asparaginase. Dana M. Gwinn, et al. Cancer Cell. ;33(1):91-107.e6. PMC5761662, F8
Text mining of the figure suggests these Homo sapiens genes: ATF4, KRAS, EIF2A, ASNS, ATF3, TRIB3, NAAA

Caption: (Left) KRAS enhances ATF4 mRNA levels through PI3K-AKT mediated NRF2 up-regulation. ATF4 translation is stimulated during nutrient deprivation by activation of the GCN2-p-eIF2 pathway, resulting in up-regulation of ATF4 protein levels, and ATF4 target genes. ASNS is an ATF4 target gene responsible for asparagine biosynthesis, which contribute to protein synthesis, suppression of apoptosis and up-regulation of mTORC1. (Right) When AKT is inhibited, abrogating ATF4 up-regulation during nutrient deprivation, and extracellular asparagine is depleted by the chemotherapeutic, L-asparagine, cells are asparagine starved, and tumor growth is suppressed.
